Cholesterol Metabolism as a Potential Therapeutic Target and a Prognostic Biomarker for Cancer Immunotherapy
Cholesterol Metabolism as a Potential Therapeutic Target and a Prognostic Biomarker for Cancer Immunotherapy. Huixian Zhang, et al. Onco Targets Ther. 2021;14:3803-3812. PMC8232957, F1

Cholesterol metabolism in the tumor microenvironment affect the function of tumor-infiltrating immune cells: Tumor-derived cholesterol can induce a dysfunctional state of CD8+ T cells with loss of antitumor function by overexpressing inhibitory receptors, inhibit the antitumor function of Tc9 cells by activating the LXR signaling pathway and lowering IL-9 expression. Tumor-derived oxysterols can reduce the expression of CCR7 in mature DCs and ultimately inhibit the migration of DCs to draining lymph nodes and anti-tumor immune response. In addition, tumor-produced oxysterols promote the recruitment of neutrophils by binding and activating CXCR2 and recruited neutrophils have been shown to promote tumor growth by releasing large amounts of total MMP-9 and enhance mRNA levels of Bv8. What’s more, oxysterols released by cancer cells can inhibit the activation of macrophage and promote M2 polarization of macrophages by binding to LXR in immune cells.

Text mining of the figure suggests these Homo sapiens genes: CD36, LAG3, CXCR2, MMP9, XBP1, CCR7
Text mining of the figure suggests these Mus musculus genes: Cd36, Lag3, Cxcr2, Mmp9, Xbp1, Ccr7
